Data on one enzyme class from the literature (BRENDA) (part 3 of 3)

Ghaedizadeh, S.; Emamzadeh, R.; Nazari, M.; Rasa, S.; Zarkesh-Esfahani, S.; Yousefi, M. Understanding the molecular behaviour of Renilla luciferase in imidazolium-based ionic liquids, a new model for the alpha/beta fold collapse (2016), Biochem. Eng. J., 105, 505-513 .
Organisms: Renilla reniformis
Natural substrates and products: coelenterazine + O2 -> coelenteramide + CO2 + hv
KM: enzyme kinetics in presence and absence of imidazolium-based ionic liquids, overview; 0.0031 mM for coelenterazine (pH 7.8, 25°C, recombinant His-tagged wild-type enzyme); 0.0068-0.0103 mM for coelenterazine (pH 7.8, 25°C, recombinant His-tagged wild-type enzyme in presence of 13.3-26.7 mM 1-butyl-3-methylimidazolium tetrafluoroborate); 0.0097-0.0119 mM for coelenterazine (pH 7.8, 25°C, recombinant His-tagged wild-type enzyme in presence of 4.8-9.7 mM 1-butyl-3-methylimidazoliumhexafluorophosphate)
Function: the conformational changes of a main tunnel in the structure of Renilla luciferase are directly related to enzyme activity. The enzyme activity is decreased severely in the presence of ionic liquids 1-butyl-3-methylimidazolium tetrafluoroborate and 1-butyl-3-methylimidazolium hexafluorophosphate, overview. The protein-ionic liquid interactions also have impact on the structure of enzyme, where interactions of Renilla luciferase (with alpha/beta-fold) with fluorine anions causes a conformational collapse in the exposed alpha-helices. The structural distortions in Renilla luciferase in the presence of ionic liquids is started from the outer layer of the enzyme, a model which is called the alpha-shield collapse model. Molecular dynamic simulation studies, overview. The catalytic triad is formed by residues Asp120, Glu144, and His285
Subunits: x * 36000, recombinant His-tagged enzyme, SDS-PAGE
pH optimum: 7.8 (assay at)
Temperature optimum: 25 °C (assay at)
Cloning: recombinant expression of His-tagged enzyme in Escherichia coli strain BL21(DE3)
Purification: recombinant His-tagged enzyme from Escherichia coli strain BL21(DE3) by nickel affinity chromatography

Fanaei Kahrani, Z.; Emamzadeh, R.; Nazari, M.; Rasa, S.M. Molecular basis of thermostability enhancement of Renilla luciferase at higher temperatures by insertion of a disulfide bridge into the structure (2017), Biochim. Biophys. Acta, 1865, 252-259 .
Organisms: Renilla reniformis
Natural substrates and products: coelenterazine + O2 -> coelenteramide + CO2 + hv
KM: 0.00728 mM for coelenterazine (pH 7.2, 37°C, recombinant modified enzyme C-SRLuc8); 0.00997 mM for coelenterazine (pH 7.2, 37°C, recombinant wild-type enzyme SRLuc8)
Function: malfunction (a collapse of alpha/beta hydrolase fold domain may trigger the irreversible inactivation of the enzyme at higher temperatures. In contrast to wild-type SRLuc8, the alpha-helices in the alpha/beta hydrolase fold domain of engineered C-SRLuc8 have lower perturbations and do not collapse, while some cap domain residues have more perturbations)
Variants: N45C/A71C (site-directed mutagenesis at the N-terminal of the enzyme, the engineered luciferase C-SRLuc8, improvement of the stability of super Renilla luciferase 8 (SRLuc8), which is a red-emitter variety of RLuc at higher temperatures, by introduction of a disulfide bridge into its structure. Evaluation of the proper disulfide bond formation based on computational methods, structure-function analysis, overview. The kinetic stability of C-SRLuc8 increases significantly at 60°C to 70°C as compared to SRLuc8. The N45C/A71C crosslink in C-SRLuc8 is involved in a hotspot foldon which seems to be the rate-limiting step of conformational collapse at higher temperatures. Molecular dynamic simulation studies to analyze the molecular basis of the structural changes after the introduction of the disulfide bridge. Increasing the local stability of several regions at this domain significantly improves the kinetic stability of C-SRLuc8, but the disulfide bridge in C-SRLuc8 does not delay the initial temperature of enzyme inactivation. The results of the thermal inactivation at 37°C and 65°C indicate that although CSRLuc8 shows a slight increase in stability during the first thirty minutes of incubation at 37°C, C-SRLuc8 shows a significant increase in thermostability at 65°C and increased activity as compared with SRLuc8)
Subunits: x * 36000, modified recombinant His-tagged enzyme C-SRLuc8, SDS-PAGE
pH optimum: 7.2 (assay at)
Temperature optimum: 37 °C (modified enzyme C-SRLuc8 and wild-type enzyme SRLuc8)
Thermal stability: 37 °C (C-SRLuc8 and SRLuc8 start to collapse at temperatures close to 37°C); 50-70 °C (engineered enzyme C-SRLuc8 shows significant stability, retaining about 20% of its initial activity after incubation at 70°C for 5 min, while wild-type SRLuc8 completely loses its activity after incubation at this temperature); 65 °C (the residual activity of modified enzyme C-SRLuc8 is approximately 20% after incubation at 65°C for 5 min)
Cloning: recombinant expression of engineered His-tagged enzyme C-SRLuc8 in Escherichia coli, method optimization
Purification: recombinant His-tagged engineered enzyme C-SRLuc8 in Escherichia coli by nickel affinity chromatography

Rahnama, S.; Saffar, B.; Kahrani, Z.F.; Nazari, M.; Emamzadeh, R. Super RLuc8 A novel engineered Renilla luciferase with a red-shifted spectrum and stable light emission (2017), Enzyme Microb. Technol., 96, 60-66 .
Organisms: Renilla reniformis
Natural substrates and products: coelenterazine + O2 -> coelenteramide + CO2 + hv
KM: 0.00293 mM for coelenterazine (pH 7.2, 37°C, recombinant engineered mutant super RLuc 8); 0.00997 mM for coelenterazine (pH 7.2, 37°C, recombinant wild-type enzyme)
Function: molecular dynamic simulation of the native RLuc based on PDB ID 2PSF, which is the crystal structure of the mutant RLuc luciferase, overview
Variants: M185V/K189V/V267I (site-directed mutagenesis,compared with the native RLuc, mutant super RLuc has a higher turnover number, increased light output upon expression in Arabidopsis thaliana and enhanced half-life of photon emission, super RLuc is a blue light emitting luciferase); enzyme engineering of blue light emitting enzyme mutant super RLuc to construct a luciferase with desired light emission wavelength and thermostability, namely super RLuc8, which has a red-shifted spectrum and shows stable light emission. Super RLuc8 shows a 10fold increase in thermostability at 37°C after 20 min incubation, in comparison to the native enzyme. The optimum temperature of the mutant increases from 30 to 37°C. Molecular dynamics simulation analysis indicates that the increased thermostability is most probably caused by a better structural compactness and more local rigidity in the regions out of the emitter site. The mutant super RLuc8 shows increased activity compared t the wild-type. Molecular dynamics simulation, overview
Subunits: x * 36000, modified recombinant His-tagged enzyme super RLuc 8, SDS-PAGE
Temperature optimum: 30 °C (wild-type enzyme); 36-37 °C (engineered enzyme mutant super RLuc8)
Thermal stability: 37 °C (pH 7.8, 60 min, 4 and 10fold increases in recombinant His-tagged engineered super RLuc8 thermostability are observed at 37°C after 10 and 20 min incubation, respectively, in comparison to the recombinant His-tagged wild-type enzyme. While the wild-type enzyme is completely inactivated after 30 min, the mutant enzyme retains about 30% of its initial activity); 45 °C (pH 7.8, the activity of purified recombinant His-tagged engineered mutant superRLuc8 remains around 60% after incubation at 45°C, while wild-type recombinant His-tagged RLuc loses approximately 82% of its initial activity at the same temperature)
Cloning: recombinant expression of His-tagged wild-type and mutant enzymes in Escherichia coli strain BL21(DE3)
Purification: recombinant His-tagged wild-type and mutant enzymes from Escherichia coli strain BL21(DE3) by nickel affinity chromatography
Application: analysis (Renilla luciferase is a bioluminescent enzyme which is broadly used as a reporter protein in molecularbiosensors)

Salehi, F.; Emamzadeh, R.; Nazari, M.; Rasa, S.M. Probing the emitter site of Renilla luciferase using small organic molecules; an attempt to understand the molecular architecture of the emitter site (2016), Int. J. Biol. Macromol., 93, 1253-1260 .
Organisms: Renilla reniformis
Natural substrates and products: coelenterazine + O2 -> coelenteramide + CO2 + hv
Substrates and products: coelenterazine h + O2 -> coelenteramide h + CO2 + hv; substrate of Renilla luciferase, coelenterazine, is a heterocyclic imidazolo-pyrazinone, which is derivatized with (4-hydroxyphenyl)methyl (R2), 4-hydroxyphenyl (R6), and phenyl-methyl (R8) moieties
Inhibitors (-): dimethyl sulfoxide (competitive inhibition at 16.6-66 mM, binding structure analysis by circular dichroism and fluorescence spectroscopy. Seven DMSO molecules interact with amino acids onthe surface of Renilla luciferase. Two of them interact with two catalytic residues (Glu144, His285), the rest of the DMSO molecules have specific interactions with the residues in the substrate binding site including Pro220, Phe180, and Phe261); Isopropanol (compatitive inhibition at 19.3-76 mM, binding structure analysis by circular dichroism and fluorescence spectroscopy. Four isopropanol molecules interact with amino acids. Most of these molecules move around the amino acidin the binding sites, and only one isopropanol molecule interacts with His285); the changes of activity of Renilla luciferase in the presence of low concentrations of small organic molecules is not associated with structural collapse or severe changes in the enzyme conformation. Molecular dynamics simulations indicate that DMSO and isopropanol, as probing molecules, aare both able to bind to the emitter site and remain with the residues of the emitter site
Ki: 12.4 mM for Isopropanol (pH 7.8, 25°C, recombinant His-tagged enzyme); 15.1 mM for dimethyl sulfoxide (pH 7.8, 25°C, recombinant His-tagged enzyme)
KM: enzyme kinetics in presence of inhibitors DMSO and isopropanol, overview; 0.0039 mM for coelenterazine h (pH 7.8, 25°C, recombinant His-tagged enzyme)
Function: architecture of the emitter site in a non-binding model, overview
pH optimum: 7.8 (assay at)
Temperature optimum: 25 °C (assay at)
Cloning: recombinant expression of N-terminally His-tagged enzyme in Escherichia coli strain BL21(DE3)
Purification: recombinant N-terminally His-tagged enzyme from Escherichia coli strain BL21(DE3) by nickel affinity chromatography and dialysis

Liyaghatdar, Z.; Emamzadeh, R.; Rasa, S.M.M.; Nazari, M. Trehalose radial networks protect Renilla luciferase helical layers against thermal inactivation (2017), Int. J. Biol. Macromol., 105, 66-73 .
Organisms: Renilla reniformis
KM: effects of trehalose and sucrose as chemical chaperones on the kinetic stability of Rluc, activity of the enzyme in presence of these additives at high temperatures, mechanism of stability, molecular dynamic simulation, modeliing, overview
Subunits: Rluc has an alpha/beta-hydrolase fold that consists of 6 helices sur-rounding the catalytic triad in the center of the enzyme. Structure analysis at 30-40°C in absence or presence of sugars, structure comparison, overview
pH optimum: 7.5 (assay at)
Temperature optimum: 32 °C
Temperature range: 20-50 °C (activity range, purified enzyme in absence of trehalose or sucrose); 20-60 °C (activity range, purified enzyme in presence of 1.2 M trehalose or sucrose)
Thermal stability: 30 °C (Rluc remaining activity in the absence and presence of 0.6 M and 1.2 M of trehalose, and 1.2 M of sucrose at 30°C is 15%, about 50%, around 100%, and almost 60%, respectively, after 60 min); 40 °C (in the absence and presence of 0.6 M of trehalose, the remaining activity is only about 2% and 6%, respectively, although it increases about 70fold upon incubation of the enzyme solution in a buffer containing 1.2 M of trehalose. It also seems that the remaining activity in the presence of 1.2 M of sucrose in the first 10 min is slightly better than in its absence, and a little activity is seen even after 60 min)
Stability: trehalose a thermostabilizing effect, a wide radial like network of trehalose molecules supports alpha-helix structures that are located in the N-terminus and C-terminus of the protein. In the water simulation box, these helices alter to instable structures at high temperatures. Reduction of the fluctuation of these helices in the presence of trehalose molecules, may prevent the protein from unfolding and increase its shelf-life
Cloning: gene luc, recombinant expression of His-tagged enzyme in Escherichia coli strain BL21(DE3)
Application: molecular biology (Renilla luciferase (Rluc) from Renilla reniformis is an appropriate protein reporter for the detection of specific molecular targets due to its bioluminescent feature, although its relatively low stability limits the application)

Kahrani, Z.F.; Ganjalikhany, M.R.; Rasa, S.M.M.; Emamzadeh, R. New Insights into the Molecular characteristics behind the function of Renilla luciferase (2018), J. Cell. Biochem., 119, 1780-1790 .
Organisms: Renilla reniformis
Natural substrates and products: coelenterazine + O2 -> coelenteramide + CO2 + hv; coelenterazine h + O2 -> excited coelenteramide h monoanion + CO2
Substrates and products: coelenterazine h + O2 -> excited coelenteramide h monoanion + CO2 (an induced-fit mechanism is proposed where ligand-binding induces conformational changes of the active site. Insights regarding the controversial properties and the mechanism of the reaction catalysis of Renilla luciferase and its red-shifted light emittingvariant (Super RLuc 8)); coelenterazine-h + O2 -> coelenteramide h + CO2 + hv (substrate binding structure)
Function: enzyme active site structure and ligand-receptor interactions, molecular docking. Structure analysis using crystal structure of Renilla luciferase 8 (RLuc8), a thermostable variant of RLuc, in apo-form and incomplex with its product-coelenteramide. The enzyme has a deep tunnel made up of mostly hydrophobic residues and the catalytic triad (D120, E144 and H285) is embedded at the bottom of the tunnel. Molecular dynamic simulation and molecular docking, simulation of open conformation for docking study and of of receptor-ligand complex, with ligand/substrate coelenterazine-h (ZINC2569714), after molecular docking, overview. Evaluation of the enzymes' active site in complex with coelenterazine-h. The RMSD value is moderately higher in Super RLuc8 compared with the native variant which represents the higher motion of the ligand in Super RLuc8
Variants: super RLuc8 is a Renilla luciferase variant in which 16 amino acids are substituted
Subunits: x * 37000, SDS-PAGE and crystallization
Application: diagnostics (Renilla Luciferase (RLuc) is a blue light emitter protein which can be applied as a valuable tool in medical diagnosis)

Farkas, T.; Jaeaettelae, M. Renilla luciferase-LC3 based reporter assay for measuring autophagic flux (2017), Methods Enzymol., 588, 1-13 .
Organisms: Renilla reniformis
Substrates and products: establishment and evaluation of an indirect autophagy flux assay based on monitoring the degradation of an autophagosome-associated fusion protein Rluc-LC3 by luminescence detection. The Rluc-LC3 assay is useful for the identification of genes, miRNAs, and small molecules that regulate autophagy flux in mammalian cells. LC3 is a subfamily in the Atg8 family of ubiquitin-like proteins and is the only protein marker described to reliably bind the autophagosomal membrane and the phagophore Method evaluation and optimization, overview
Variants: the enzyme is fused to wild-type LC3 protein and LC3 mutant G120A. LC3-II turnover is used as a marker of autophagic flux. The Rluc-LC3 fusion protein is used for the indirect autophagy flux assay based on monitoring the degradation of an autophagosome-associated fusion protein Rluc-LC3 by luminescence detection. The Rluc-LC3 assay is useful for the identification of genes, miRNAs, and small molecules that regulate autophagy flux in mammalian cells. Design of the RLUC-LC3wt and RLUC-LC3G120A fusion proteins, recombinantly expressed in MCF-7 cells. Method evaluation and optimization, overview
pH optimum: 7.4 (assay at)
Temperature optimum: 37 °C (assay at)
Application: analysis (establishment and evaluation of an indirect autophagy flux assay based on monitoring the degradation of an autophagosome-associated fusion protein Rluc-LC3 by luminescence detection. The Rluc-LC3 assay is useful for the identification of genes, miRNAs, and small molecules that regulate autophagy flux in mammalian cells)

Jiang, T.; Yang, X.; Yang, X.; Yuan, M.; Zhang, T.; Zhang, H.; Li, M. Novel bioluminescent coelenterazine derivatives with imidazopyrazinone C-6 extended substitution for Renilla luciferase (2016), Org. Biomol. Chem., 14, 5272-5281 .
Organisms: Renilla reniformis
Natural substrates and products: coelenterazine + O2 -> coelenteramide + CO2 + hv
Substrates and products: 2-benzyl-8-benzyl-6-(2-fluorophenylethynyl)imidazo[1,2-a]pyrazin-3(7H)-one + O2 -> ? + CO2 + hv; 2-benzyl-8-benzyl-6-(3-fluorophenylethynyl)imidazo[1,2-a]pyrazin-3(7H)-one + O2 -> ? + CO2 + hv; 2-benzyl-8-benzyl-6-(3-hydroxyphenylethynyl)imidazo[1,2-a]pyrazin-3(7H)-one + O2 -> ? + CO2 + hv; 2-benzyl-8-benzyl-6-(3-methylphenylethynyl)imidazo[1,2-a]pyrazin-3(7H)-one + O2 -> ? + CO2 + hv; 2-benzyl-8-benzyl-6-(4-fluorophenylethynyl)imidazo[1,2-a]pyrazin-3(7H)-one + O2 -> ? + CO2 + hv; 2-benzyl-8-benzyl-6-(phenylethynyl)imidazo[1,2-a]pyrazin-3(7H)-one + O2 -> ? + CO2 + hv; 2-benzyl-8-benzyl-6-[(1-fluoroethyl)-1,2,3-triazol-4]imidazo[1,2-a]pyrazin-3(7H)-one + O2 -> ? + CO2 + hv; 2-benzyl-8-benzyl-6-[(1-hydroxyethyl)-1,2,3-triazol-4]imidazo[1,2-a]pyrazin-3(7H)-one + O2 -> ? + CO2 + hv; 2-benzyl-8-benzyl-6-[(1-hydroxypropyl)-1,2,3-triazol-4]imidazo[1,2-a]pyrazin-3(7H)-one + O2 -> ? + CO2 + hv; design and synthesis of bioluminescent coelenterazine derivatives (alkynes and triazoles) with imidazopyrazinone C-6 extended substitution as substrates for Renilla luciferase, evaluation, substrate specificity, overview
KM: Michaelis-Menten kinetics
pH optimum: 7.8 (assay at)
Cloning: recombinant enzyme expression in ES-2 cells

Shigehisa, M.; Amaba, N.; Arai, S.; Higashi, C.; Kawanabe, R.; Matsunaga, A.; Laksmi, F.A.; Tokunaga, M.; Ishibashi, M. Stabilization of luciferase from Renilla reniformis using random mutations (2017), Protein Eng. Des. Sel., 30, 7-13 .
Organisms: Renilla reniformis
Natural substrates and products: coelenterazine + O2 -> coelenteramide + CO2 + hv
Substrates and products: coelenterazine h + O2 -> coelenteramide h + CO2 + hv
Function: overall structure of the MU-RLuc model involving five mutated residues, F116L, I137V, N178D, N264S and S287P, overview
Variants: F116L (random mutagenesis); F116L/I137V (random mutagenesis, solubility and specific activity of the mutant is higher compared to the wild-type); I137V (random mutagenesis); overall structure of the MU-RLuc model involving five mutated residues, F116L, I137V, N178D, N264S and S287P, overview; stabilization of luciferase from Renilla reniformis using random mutations; N178D (random mutagenesis, solubility and specific activity of the mutant is higher compared to the wild-type); N264S (random mutagenesis); N264S/S287P (random mutagenesis, solubility and specific activity of the mutant is higher compared to the wild-type); S287P (random mutagenesis)
pH optimum: 7.6 (assay at)
Temperature optimum: 25 °C (assay at)
Thermal stability: 30-52 °C (the F116L/I137V mutant shows a transition starting at 30°C, which is 5°C lower than the wild-type, and ending at 52°C, which is 5°C higher than the wild type. N178D mutant has almost the same denaturation profile); 35-47 °C (purified recombinant His-tagged wild-type RLuc retains full activity up to 35°C and is inactivated at 47°C); 40-47 °C (the stability of the purified recombinant His-tagged N264S/S287P mutant is maintains at a temperature that is 5°C higher than the wild-type.)
Cloning: recombinant expression of His-tagged wild-type and mutant enzymes in Escherichia coli strain BL21 Star (DE3)
Purification: recombinant His-tagged wild-type and mutant enzymes from Escherichia coli strain BL21 Star (DE3) by nickel affinity chromatography to over 95% purity

Broyles, D.B.; Dikici, E.; Daunert, S.; Deo, S.K. Facile synthesis and characterization of a novel tamavidin-luciferase reporter fusion protein for universal signaling applications (2020), Adv. Biosyst., 4, e1900166 .
Organisms: Gaussia princeps
Application: analysis (enhanced-sensitivity, synthetically facile reporter fusion to merge the bioluminescence output of Gaussia luciferase with the biotin-binding ability of tamavidin 2. The fusion construct enables direct bacterial expression of a reporter system incorporating two functionalities in a 1:1 stoichiometric relationship. Using a cold-shock expression system, highly concentrated construct can be obtained from standard culture volumes while retaining essentially native protein activity. The fusion construct can be included in a standard target-bridged assay design for the sensitive detection of miRNA targets)

Khoshnevisan, G.; Emamzadeh, R.; Nazari, M.; Rasa, S.M.M.; Sariri, R.; Hassani, L. Kinetics, structure, and dynamics of Renilla luciferase solvated in binary mixtures of glycerol and water and the mechanism by which glycerol obstructs the enzyme emitter site (2018), Int. J. Biol. Macromol., 117, 617-624 .
Organisms: Renilla reniformis
Natural substrates and products: coelenterazine h + O2 -> excited coelenteramide h monoanion + CO2
Inhibitors (-): glycerol (Renilla luciferase activity decreases at 0.8 and 1.2 M of glycerol through the obstruction of enzyme emitter site)
Subunits: x * 36000, SDS-PAGE
Cloning: expressed as a soluble form in Escherichia coli BL21(DE3)pLysS (Novagen) containing the expression vector pET-21a inserted with cDNA of Renilla luciferase

Larionova, M.; Markova, S.; Vysotski, E. Bioluminescent and structural features of native folded Gaussia luciferase (2018), J. Photochem. Photobiol. B, 183, 309-317 .
Organisms: Gaussia princeps
Substrates and products: coelenterazine + O2 -> ? + CO2 + hv
Activators (+): KCl (substitution of NaCl by KCl does not significantly alter the dependence of light intensity on salt concentrations); NaCl (maximum activity at 1.0-1.5 M, a high NaCl concentration enhances luciferase stability to thermal denaturation)
KM: 0.00214 mM for coelenterazine (K0.5 value, Hill coefficient 1.8, pH 7.5, temperature not specified in the publication)
Function: metabolism (enzyme shows positive cooperativity with coelenterazine, rather due to the kinetic cooperativity conditioned by conformational changes in response to substrate binding than to the presence of two catalytic sites)
Post-translational modification: side-chain modification (enzyme contains five intramolecular S-S bonds per molecule)
pH optimum: 7.5-8.5
pH range: 9 (60% residual activity)
Temperature optimum: 15-20 °C
Temperature range: 1 °C (30% residual activity); 37 °C (20% residual activity)
Thermal stability: 72 °C (melting temperature); 77 °C (melting temperature, presence of 1 M NaCl)
Storage: -20°C, 50% glycerol, stable for months
Cloning: expression in insect cells using a baculovirus expression system
Purification: recombinant secreted enzyme

Zhang, C.; Cheng, L.; Dong, G.; Han, G.; Yang, X.; Tang, C.; Li, X.; Zhou, Y.; Du, L.; Li, M. Novel photoactivatable substrates for Renilla luciferase imaging in vitro and in vivo (2018), Org. Biomol. Chem., 16, 4789-4792 .
Organisms: Renilla sp.
Substrates and products: 2-benzyl-3-[(2-nitrophenyl)methoxy]-6-phenyl-8-(phenylsulfanyl)imidazo[1,2-a]pyrazine + O2 -> ? + CO2 (the substrate presents robust bioluminescent signals ex vivo and in living animals after UV irradiation at 365 nm); 2-benzyl-3-[(4,5-dimethoxy-2-nitrophenyl)methoxy]-6-phenyl-8-(phenylsulfanyl)imidazo[1,2-a]pyrazine + O2 -> ? + CO2 (the substrate presents robust bioluminescent signals ex vivo and in living animals after UV irradiation at 365 nm); 2-benzyl-3-[1-(2-nitrophenyl)ethoxy]-6-phenyl-8-(phenylsulfanyl)imidazo[1,2-a]pyrazine + O2 -> ? + CO2 (the substrate presents robust bioluminescent signals ex vivo and in living animals after UV irradiation at 365 nm)

Ishibashi, M.; Kawanabe, R.; Amaba, N.; Arai, S.; Laksmi, F.; Komori, K.; Tokunaga, M. Expression and characterization of the Renilla luciferase with the cumulative mutation (2018), Protein Expr. Purif., 145, 39-44 .
Organisms: Renilla reniformis
Natural substrates and products: coelenterazine h + O2 -> excited coelenteramide h monoanion + CO2
Variants: F116/I137V (the mutant starts to denature at 30°C, and retained its activity up to 52°C with increased solubility at 34°C and specific activity up to approximately 119%); F116L/I137V/I75A/N178D/N264S/S287P (the thermostability effect increases, with the mutant showing approximately 10°C higher stability. The mutant shows improved tolerance for protease digestion, e.g. trypsin and proteinase and for organic solvent. The mutant enzyme retains 100% specific activity at 45°C, while the wild type loses almost all activity, and retains activity at 55°C. The specific activity is approximately 123% higher than that of the wild type); F116L/I137V/N264S/S287P (thermostability of the mutant is increased. The mutant enzyme shows denaturation at 45 to 52°C and specific activity up to approximately 150% compared with the wild type enzyme); I75A (specific activity of I75A is 47% of that of the wild type enzyme, retains activity up to 50°C); N178D (mutation does not affect thermostability but increases the solubility at 34°C and specific activity up to approximately 141%); N264S/S287P (the mutant starts to denature at 40°C and retains its activity up to 50°C with increased solubility at 34°C and specific activity up to approximately 150%)
Organic solvents: 2-propanol (10%, residual activity of the mutant after treatment is 29.4%, residual activity of the wild type enzyme is 0.4%); dimethylformamide (10%, residual activity of the mutant after treatment is 24.8%, residual activity of the wild type enzyme is 0.1%); DMSO (10%, residual activity of the mutant after treatment is 91.3%, residual activity of the wild type enzyme is 24.3%)
Cloning: expression in Escherichia coli BL21 Star (DE3)
Application: diagnostics (the enzyme is a good research tool as a reporter protein and bioimaging probes, yielding blue light using the substrate coelenterazine. However the applications are limited since RLuc is unstable under various conditions)

Wu, N.; Kobayashi, N.; Tsuda, K.; Unzai, S.; Saotome, T.; Kuroda, Y.; Yamazaki, T. Solution structure of Gaussia Luciferase with five disulfide bonds and identification of a putative coelenterazine binding cavity by heteronuclear NMR (2020), Sci. Rep., 10, 20069 .
Organisms: Gaussia princeps
Post-translational modification: side-chain modification (natively folded GLuc possesses ten cysteines that form five disulfide bonds. Bonding occurs at C59/C120, C65/C77, and C136/C148. Additionally, C52/C127 and C56/C123 are the most favored pairs)
Subunits: x * 19062, MALDI-TOF, x * 19056, calcuated from sequence
Crystal structure: solution structure of fully active, recombinant GLuc. GLuc is an all-alphahelix protein made of nine helices. Two homologous sequential repeats form two anti-parallel bundles made by 4 helices and tied together by three disulfide bonds. The N-terminal helix 1 is grabbed by these 4 helices
Purification: natively folded GLuc is obtained by bacterial expression and efficient refolding using a solubility enhancement petide tag

Enzyme: EC 1.13.12.5: Renilla-type luciferase.
Ghaedizadeh 2016, Protein: P27652
Ghaedizadeh 2016, Names used: Renilla luciferase; RLuc
Fanaei Kahrani 2017, Protein: P27652
Fanaei Kahrani 2017, Names used: Renilla luciferase; RLuc
Rahnama 2017, Protein: P27652
Rahnama 2017, Names used: Renilla luciferase; RLuc
Salehi 2016, Protein: P27652
Salehi 2016, Names used: Renilla luciferase; RLuc
Liyaghatdar 2017, Protein: P27652
Liyaghatdar 2017, Names used: Renilla luciferase; RLuc
Kahrani 2018, Protein: P27652
Kahrani 2018, Names used: Renilla luciferase; RLuc
Farkas 2017, Protein: P27652
Farkas 2017, Names used: Renilla luciferase
Jiang 2016, Protein: P27652
Jiang 2016, Names used: Renilla luciferase; RLuc
Shigehisa 2017, Protein: P27652
Shigehisa 2017, Names used: R-Luc; Renilla luciferase; RLuc
Broyles 2020, Protein: Q9BLZ2
Khoshnevisan 2018, Names used: Renilla-luciferin 2-monooxygenase
Larionova 2018, Protein: Q9BLZ2
Zhang 2018, Names used: Renilla luciferase
Ishibashi 2018, Protein: P27652
Ishibashi 2018, Names used: RLuc
Wu 2020, Protein: Q9BLZ2
Wu 2020, Names used: GLuc